Col6a1, Col6a2, Col6a3 mouse PMID:21459131
Organism: Mus musculus
Type: Gene Ontology causal activity model
Gene products: Col6a1, Col6a2, Col6a3

Activities:
1. activity of Col6a2 [direct assay: PMID 21459131]
   occurs in: hippocampal neuron [PMID 21459131]
   is causally upstream of or within response to UV [direct assay: PMID 21459131]

2. activity of Col6a3 [direct assay: PMID 21459131]
   occurs in: hippocampal neuron [PMID 21459131]
   is causally upstream of or within response to UV [direct assay: PMID 21459131]

3. activity of Col6a1 [direct assay: PMID 21459131]
   occurs in: hippocampal neuron [PMID 21459131]
   is causally upstream of or within response to UV [direct assay: PMID 21459131]

4. activity of Col6a1 [direct assay: PMID 21459131]
   is causally upstream of or within neuron apoptotic process [direct assay: PMID 21459131]

5. activity of Col6a1 [direct assay: PMID 21459131]
   is causally upstream of or within phosphatidylinositol 3-kinase/protein kinase B signal transduction [direct assay: PMID 21459131]

6. activity of Col6a2 [direct assay: PMID 21459131]
   is causally upstream of or within phosphatidylinositol 3-kinase/protein kinase B signal transduction [direct assay: PMID 21459131]

7. activity of Col6a2 [direct assay: PMID 21459131]
   is causally upstream of or within neuron apoptotic process [direct assay: PMID 21459131]

8. activity of Col6a3 [direct assay: PMID 21459131]
   is causally upstream of or within neuron apoptotic process [direct assay: PMID 21459131]

9. activity of Col6a3 [direct assay: PMID 21459131]
   is causally upstream of or within phosphatidylinositol 3-kinase/protein kinase B signal transduction [direct assay: PMID 21459131]